# cobyrinate a,c-diamide synthase
EC 6.3.5.11
Class: Ligases > Forming carbon-nitrogen bonds > Carbon-nitrogen ligases with glutamine as amido-N-donor
Systematic name: cobyrinate:L-glutamine amido-ligase (ADP-forming)
Also called: cobyrinic acid a,c-diamide synthetase; CbiA

Reaction
* 2 ATP + cobyrinate + 2 L-glutamine + 2 H2O = 2 ADP + 2 phosphate + cobyrinate a,c-diamide + 2 L-glutamate (overall reaction)
* (1a) ATP + cobyrinate + L-glutamine + H2O = ADP + phosphate + cobyrinate c-monamide + L-glutamate
* (1b) ATP + cobyrinate c-monamide + L-glutamine + H2O = ADP + phosphate + cobyrinate a,c-diamide + L-glutamate

Reactions in KEGG
* Cobyrinate + 2 L-Glutamine + 2 ATP + 2 H2O <=> Cob(II)yrinate a,c diamide + 2 L-Glutamate + 2 ADP + 2 Orthophosphate (R05815)
* Cobyrinate + L-Glutamine + ATP + H2O <=> Cobyrinate c-monamide + L-Glutamate + ADP + Orthophosphate (R09598)
* Cobyrinate c-monamide + L-Glutamine + ATP + H2O <=> Cob(II)yrinate a,c diamide + L-Glutamate + ADP + Orthophosphate (R09599)

Substrates
* ATP; cobyrinate; L-glutamine; H2O; cobyrinate c-monamide

Products
* ADP; phosphate; cobyrinate a,c-diamide; L-glutamate; cobyrinate c-monamide

Pathways
* Porphyrin metabolism (map00860)
* Metabolic pathways (map01100)

Comment
* This enzyme is the first glutamine amidotransferase that participates in the anaerobic (early cobalt insertion) biosynthetic pathway of adenosylcobalamin, and catalyses the ATP-dependent synthesis of cobyrinate a,c-diamide from cobyrinate using either L-glutamine or ammonia as the nitrogen source. It is proposed that the enzyme first catalyses the amidation of the c-carboxylate, and then the intermediate is released into solution and binds to the same catalytic site for the amidation of the a-carboxylate. The Km for ammonia is substantially higher than that for L-glutamine. The equivalent reaction in the aerobic cobalamin biosynthesis pathway is catalysed by EC 6.3.5.9, hydrogenobyrinic acid a,c-diamide synthase (glutamine-hydrolysing).

Orthologs
* cobyrinic acid a,c-diamide synthase (cobB-cbiA, K02224)

History
* EC 6.3.5.11 created 2010

References
* Fresquet V et al. Mechanism of cobyrinic acid a,c-diamide synthetase from Salmonella typhimurium LT2. Biochemistry 43:10619-27 (2004) PMID:15311923
